A compound

Properties
- Formula: C21H26O2
- Exact mass: 310.1933
- Mol weight: 310.43

The compound described above: Mestranol
KEGG compound C07618

Comment
- Same as: D00575

Cross-references
- CAS: 72-33-3
- PubChem: 9820
- ChEBI: 6784
- KNApSAcK: C00032009
- J-GLOBAL: J1.426E
